Organism: Homo sapiens
Source: DEPOD

Protein substrates and sites (1):
- MAPK8 (mitogen-activated protein kinase 8): (in vitro and in vivo); PMID 16720344

Phosphatase: DUSP18 (dual specificity phosphatase 18)
